Cinanserin
Chlorocebus aethiops, Comparative Toxicogenomics Database, MeSH D002928

Effects on cell and tissue processes:
- Cinanserin results in decreased viral genome replication, in Vero Cells (PMID 32272481)
